Organism: Saccharomyces cerevisiae S288C
General function: positive regulation of filamentous growth of a population of unicellular organisms in response to starvation
Specific function: Component of the high-osmolarity glycerol (HOG) pathway involved in mating response and osmotolerance. May act as a membrane anchor for the STE50/STE11 complex.

Pathways
Stress-activated signalling pathways: high osmolarity 1469654356 (PW002970); Stress-activated signalling pathways: high osmolarity test 1 (PW002773); Stress-activated signalling pathways: starvation test 1 (PW003483)

Gene Ontology
Function: establishment of protein localization to plasma membrane; positive regulation of filamentous growth of a population of unicellular organisms in response to starvation; integral component of plasma membrane; osmosensory signaling pathway; mitotic cell cycle arrest in response to pheromone; vacuolar membrane

Protein: Protein OPY2 (OPY2, YPR075C, UniProt Q06810); also called Overproduction-induced pheromone-resistant protein 2